Autophagy mediates degradation of NFKB signaling components
The complex interplay between autophagy and NF-κB signaling pathways in cancer cells. Aurore Trocoli, et al. Am J Cancer Res. 2011;1(5):629-649. PMC3189824, F3

Autophagy mediates degradation of NF-κB signaling components. a) NIK and IKKs are targets for degradation by autophagy upon inhibition of Hsp90. This leads to inactivation of NF-κB pathway and, in turn, inhibition of autophagy through downregulation of an essential autophagy gene Beclin 1. The feedback regulatory loop between autophagy and NF-κB pathways is depicted. b) IKKβ degradation by autophagy through a mechanism that involves Keap1. In cells treated by TNF, Keap1 is responsible for the negative regulation of NF-κB through inhibition of the IKKβ phosphorylation and induction of IKKβ degradation by the autophagy pathway. c) IKKβ degradation by autophagy through a mechanism that involves Ro52. In cells infected with HTLV-1, Tax activates IKKβ-dependent NF-κB activation. Active IKKβ subsequently interacts with Ro52; this induces monoubiquitination of IKKβ and leads to its degradation by autophagy resulting in the termination of NF-κB activation. Ub represents ubiquitin. For details, see text.

Text mining of the figure suggests these Homo sapiens genes: HSP90B2P, CHUK, IKBKB, IKBKG, IKBKE, TBK1, HSP90AA1, HSP90B1, TRAP1, HSP90AB1, MAP3K14, MAP4K4, NFKB1, TNF, CNTN2, KEAP1
